Organism: Homo sapiens
Source: CollecTRI2
Regulator class: other regulator or complex
Content: signed links from curated resources and from text mining of abstracts (ExTRI2); counts in brackets are statements of an increase or a decrease

Activated targets (2):
- WNT1 (Wnt family member 1): GOA; PMID 24431302
- MYOD1 (myogenic differentiation 1): SIGNOR (2 up, 0 down); PMID 24209627

Regulator: FGF8 (fibroblast growth factor 8)
